Relations of Homo sapiens SNORD83A in Comparative Toxicogenomics Database, through Pathway Commons

SNORD83A is affected by Lactic Acid [PMID 30851411]; benzo[a]pyrene [PMID 27901495, 32234424]; versicolorin A [PMID 32106047].